B-cell receptor (BCR) and its downstream pathways
B-cell receptor signaling as a driver of lymphoma development and evolution. Carsten U. Niemann, et al. Semin Cancer Biol. ;23(6):410-421. PMC4208312, F1

The B-cell receptor (BCR) and its downstream pathways. The arrow indicates direction of signaling from plasmamembrane towards effectors. Antigen binding or cell autologous interaction activates BCR, resulting in phosphorylation of ITAMs in the cytoplasmic domains of CD79A and CD79B. SYK amplifies the initial signal by autophosphorylation and further phosphorylation of ITAMs (the initial amplifying complex is marked in green). LYN has a double function in initiating and terminating BCR signaling depending on interaction with CD19 (inhibitory molecules marked purple, bifunctional molecules light purple). SYK also activates the PI3K arm of the pathway (marked in yellow). Phosphatidylinositol 4,5-bisphosphate (PIP2) is phosphorylated by PI3K to phosphatidylinositol 3,4,5-triphosphate (PIP3). PIP3, AXL, and BLNK form a signaling hub that recruits the upper part of the BCR pathway to the plasmamembrane. Inhibitory mechanisms include FcγRIIB that inhibits BCR signaling upon binding to immune complexes at the BCR. SHIP-1 and PTEN phosphatases inhibit the PI3K arm of the pathway by hydrolysis of PIP3. AKT and mTOR relay PI3K activation further to downstream targets and cell cycle regulation. The BTK arm of the pathway (marked in red) is initiated by recruitment of BTK to the plasmamembrane signaling hub. PLCγ2 is activated downstream of BTK, leading to subsequent activation of PKCβ. PKCβ phosphorylates IKK to activate NF-κB transcription factors that regulate gene expression of several survival factors. The complex of CARD11, MALT1, and BCL10 is an important part of the pathway activating NF-κB whereas A20 is a negative regulator of NF-κB. The downstream effectors can be modulated towards the pro-apoptotic NF-AT – ERK arm or the pro-survival NF-κB arm depending on balancing of the signaling cascades. Please see the sections on specific parts of the signaling pathways and activation in B-cell malignancies for further details.

Automatic matches of the figure's words to Homo sapiens gene names (unchecked): BCR, AXL, PTEN, BLNK, SYK, LYN, BTK, PLCG2, MALT1, BCL10, MTOR, CD19, CD79B, CD79A
